Text mining of the figure suggests these Mus musculus genes: Ace2, C5ar1, C3, mc

Caption: Hypothetical pathway for complement-mediated inflammation of the pulmonary alveolus in COVID-19: (1) SARS-CoV-2 attaches to type II alveolar epithelial cell (AEC-II) receptor angiotensin-converting enzyme 2 (ACE2). (2) Complement activation is initiated upon recognition of viral glycans by lectins (e.g. collectin-11 and ficolin-1, which are secreted by AEC-II) complexed with MBL-associated serine proteases (MASPs) including MASP-2. Direct binding of MASP-2 to the N protein of SARS-CoV-2 has also been suggested to initiate lectin pathway activation (preprint: Gao et al.). (3) Complement deposition and MAC formation on AECs cause inflammasome activation and cell damage. (4) Release of complement C5a increases vascular permeability and recruitment/activation of polymorphs (PMN) and monocytes (MC) to the alveolus. (5) Monocytes differentiated into inflammatory macrophages (MΦ) overproduce pro-inflammatory cytokines in response to C3a and C5a stimulation. (6) Endothelial cell (EC) activation by C5a and MAC predisposes to thrombus formation, further enhanced through MBL recognition of viral particles in the vascular compartment leading to cleavage of thrombin and fibrinogen by MASPs. (Adapted from Polycarpou et al.)
Paper: Mechanisms of SARS-CoV-2-induced lung vascular disease: potential role of complement. Kurt R. Stenmark, et al. Pulm Circ. 2021 Apr-Jun;11(2):20458940211015799. PMC8138299, F6
Pathway figure: SARS-CoV-2-induced lung vascular disease: potential role of complement
